# ANK3 (ankyrin 3)

Organism: Homo sapiens
Source: PhosphoSitePlus regulatory sites

Modified sites with a known effect (1):
- S2417 phosphorylation: SRVNTPVsQEEDSRP | function: molecular association, regulation | protein binding: SPTBN4 (induced) | PMID 25552556

Protein type: Adaptor/scaffold; Motility/polarity/chemotaxis
UniProt: Q12955
